Synthetic pathway toward a pentablock copolymer
Supramolecular Nanostructures Based on Cyclodextrin and Poly(ethylene oxide): Syntheses, Structural Characterizations and Applications for Drug Delivery. Yue Zheng, et al. Polymers (Basel). 2016 May;8(5):198. PMC6431930, F1

Synthetic pathway toward a pentablock copolymer. This scheme was adapted with permission from [] Copyright (2014) Beilstein-Institut.
